MNXR180069: RXNQT-4225

Reaction: hexadecan-1-ol + O2 = hexadecanal + H2O2
Mass and charge balanced.
Compounds:
- hexadecan-1-ol (MNXM1370881; chebi:16125), C16H34O, charge 0, SMILES CCCCCCCCCCCCCCCCO
- O2 (MNXM735438; chebi:15379), O2, charge 0, SMILES O=O
- hexadecanal (MNXM528; chebi:17600), C16H32O, charge 0, SMILES CCCCCCCCCCCCCCCC=O
- H2O2 (MNXM732620; chebi:16240), H2O2, charge 0, SMILES [H]OO[H]
EC numbers: 1.1.3.20 (long-chain-alcohol oxidase)

The same reaction in each source database:
- Rhea 76475: hexadecan-1-ol + O2 = hexadecanal + H2O2
- SABIO-RK 14522: O2 + 1-Hexadecanol = H2O2 + 16-Hexadecanal
- ModelSEED rxn31905 (RXNQT-4225; rxn1520_g): O2 + Hexadecanol = H2O2 + Hexadecanal
- ModelSEED rxn37840 (RXNQT-4225.c): O2 + Hexadecanol = H2O2 + Hexadecanal
